A human disease entry

## Genes
* TLR5 (resistance) (toll like receptor 5)

## Pathogens
* Burkholderia pseudomallei

## Pathways
* Toll-like receptor signaling pathway (hsa04620)

## Networks
* TLR signaling (nt06517)

Name of this disease: Melioidosis
KEGG disease H00317
Category: Bacterial infectious disease

Melioidosis (MD) is an infection caused by the gram-negative soil-dwelling bacillus Burkholderia pseudomallei. It predominantly affects people in regular contact with soil and water and is endemic in areas of Southeast Asia and Northern Australia. There are many possible disease manifestations including melioidosis septic shock, pneumonia, and hepatic and splenic abscesses.

## Classification
* Human diseases in ICD-11 classification > 01 Certain infectious or parasitic diseases > Other bacterial diseases > 1C42  Melioidosis
* Pathway-based classification of diseases > Immune system > nt06517  TLR signaling
* Genome-based classification of infectious diseases > Bacterial infections > Infections caused by beta proteobacteria
* Infectious diseases by law in Japan [br08406.html]
* Specified pathogens by law in Japan [br08416.html]

## Cross-references
* ICD-11: 1C42
* MeSH: D008554
* OMIM: 615557

## References
* Limmathurotsakul D and Peacock SJ. Melioidosis: a clinical overview. Br Med Bull 99:125-39 (2011) doi:10.1093/bmb/ldr007
* Wiersinga WJ et al. Melioidosis: insights into the pathogenicity of Burkholderia pseudomallei. Nat Rev Microbiol 4:272-82 (2006) doi:10.1038/nrmicro1385
* West TE et al. Impaired TLR5 functionality is associated with survival in melioidosis. J Immunol 190:3373-9 (2013) PMID:23447684 [TLR5]
